L-arginine biosynthesis in Neisseria meningitidis

Class: Amino-acid biosynthesis

Sub-pathway: L-arginine from L-ornithine and carbamoyl phosphate
Step 1 of 3: Ornithine carbamoyltransferase, gene argF, UniProt Q01325, EC 2.1.3.3
  carbamoyl phosphate + L-ornithine = L-citrulline + phosphate + H(+) [RHEA:19513]
  Location: Cytoplasm
  Function: Reversibly catalyzes the transfer of the carbamoyl group from carbamoyl phosphate (CP) to the N(epsilon) atom of ornithine (ORN) to produce L-citrulline.
